Transcription factor: TCF7L2 (transcription factor 7 like 2)
Species: Homo sapiens
Database: TRRUST v2
Content: regulatory links found by sentence-based text mining and checked by hand

Activated targets (2):
- STARD7 (StAR related lipid transfer domain containing 7): PMID 21622533
- BIRC5 (baculoviral IAP repeat containing 5): PMID 20331626

Repressed targets (1):
- HECA (HECA ribonucleoprotein granule regulator): PMID 22100912

Targets, direction not stated (9):
- SNAI2 (snail family transcriptional repressor 2): PMID 20128911
- PTGS2 (prostaglandin-endoperoxide synthase 2): PMID 11396184
- GATA3 (GATA binding protein 3): PMID 22951069
- WWC1 (WW and C2 domain containing 1): PMID 24072042
- GLCE (glucuronic acid epimerase): PMID 15853773, 22805760
- ABCB1 (ATP binding cassette subfamily B member 1): PMID 10987283
- ACVRL1 (activin A receptor like type 1): PMID 20803090
- CTNNB1 (catenin beta 1): PMID 24317174
- STAT3 (signal transducer and activator of transcription 3): PMID 18602747
